DNA ligase IV-XRCC4-AHNK complex
Homo sapiens, CORUM

AHNAK stimulates the double-stranded ligation activity of DNA ligase IV-XRCC4 complex.

Synonyms: AHNAK-LX complex
Functions: DNA binding; nucleus; DNA repair; mitotic recombination
Purification: affinity chromatography technology; anti bait coimmunoprecipitation
Reference: PMID 15177040

Subunits (3):
- AHNAK (AHNAK nucleoprotein): Neuroblast differentiation-associated protein AHNAK
- LIG4 (DNA ligase 4): DNA ligase 4
- XRCC4 (X-ray repair cross complementing 4): DNA repair protein XRCC4
